SynGO synapse annotation of Ap2a2
Organism: Rattus norvegicus
Type: Gene Ontology causal activity model
Rationale: AP2A2 was detected in SV biochemical fractions, and enriched as compared to the P2 fraction. This protein was also detected in SV biochemical fractions in Takamori et al. 2006 (PMID: 17110340).. Experimental description: M&M: "Brain Synaptosomes and SV Purifications. Synaptosomes (P2') and SVs were purified from whole brain of 4- to 6-wk-old Sprague-Dawley rats following the same protocols used in ref. 2 and previously described in ref. 34 for SV, and in ref. 4 for P2'."
Gene products: Ap2a2

Annotated activities:
1. activity of Ap2a2 [cell fractionation, mass spectrometry: PMID 33376223]
   occurs in: synaptic vesicle [PMID 33376223]